Pathway: CTP biosynthesis via de novo pathway
Organism: Clostridium perfringens (strain 13 / Type A)

Class: Pyrimidine metabolism

Sub-pathway: UDP from UMP (UMPK route)
Step 1 of 1: Uridylate kinase, gene pyrH (CPE1698), UniProt Q8XJQ8, EC 2.7.4.22
  UMP + ATP = UDP + ADP [RHEA:24400]
  Regulation: Allosterically activated by GTP. Inhibited by UTP.
  Location: Cytoplasm
  Function: Catalyzes the reversible phosphorylation of UMP to UDP.
  Evidence for the pathway: by sequence model

Sub-pathway: CTP from UDP
Step 2 of 2: CTP synthase, gene pyrG (CPE2208), UniProt Q8XIB3, EC 6.3.4.2
  UTP + L-glutamine + ATP + H2O = CTP + L-glutamate + ADP + phosphate + 2 H(+) [RHEA:26426]
  L-glutamine + H2O = L-glutamate + NH4(+) [RHEA:15889]
  UTP + NH4(+) + ATP = CTP + ADP + phosphate + 2 H(+) [RHEA:16597]
  Regulation: Allosterically activated by GTP, when glutamine is the substrate; GTP has no effect on the reaction when ammonia is the substrate. The allosteric effector GTP functions by stabilizing the protein conformation that binds the tetrahedral intermediate(s) formed during glutamine hydrolysis. Inhibited by the product CTP, via allosteric rather than competitive inhibition.
  Evidence for the pathway: by sequence model
